a D-glutamyl-gamma-D-alanyl-L-2,3-diaminopropanoyl-[SulM L-2,3-diaminopropanoate-carrier protein domain] (cpd48710) in ModelSEED biochemistry

formula C25H45N7O13PR2S, charge 1; SMILES *[NH2+][C@@H](COP(=O)([O-])OCC(C)(C)[C@@H](O)C(=O)NCCC(=O)NCCSC(=O)[C@H](C[NH3+])NC(=O)[C@@H](C)NC(=O)CC[C@@H]([NH3+])C(=O)[O-])C(*)=O

MetaCyc D-Glu-gamma-L-Ala-DAP-SulM

Formed in:
- a L-2,3-diaminopropanoyl-[SulM L-2,3-diaminopropanoate-carrier protein domain] + a D-glutamyl-gamma-D-alanyl-[SulM alanyl-carrier protein domain] <=> a D-glutamyl-gamma-D-alanyl-L-2,3-diaminopropanoyl-[SulM L-2,3-diaminopropanoate-carrier protein domain] + a [SulM alanyl-carrier protein domain] (rxn58246)
Consumed in:
- 3-phosphoadenylylsulfate + a D-glutamyl-gamma-D-alanyl-L-2,3-diaminopropanoyl-[SulM L-2,3-diaminopropanoate-carrier protein domain] <=> Adenosine 3-5-bisphosphate + 2 H+ + a D-glutamyl-gamma-D-alanyl-N-sulfo-L-2,3-diaminopropanoyl-[SulM L-2,3-diaminopropanoate-carrier protein domain] (rxn59991)